Thiamine diphosphate biosynthesis in Bordetella parapertussis (strain 12822 / ATCC BAA-587 / NCTC 13253)

Class: Cofactor biosynthesis

Member: Phosphomethylpyrimidine synthase, gene thiC (BPP0301), UniProt Q7W1Q0, EC 4.1.99.17
  5-amino-1-(5-phospho-beta-D-ribosyl)imidazole + S-adenosyl-L-methionine = 4-amino-2-methyl-5-(phosphooxymethyl)pyrimidine + CO + 5'-deoxyadenosine + formate + L-methionine + 3 H(+) [RHEA:24840]
  Cofactors: [4Fe-4S] cluster
  Evidence for the pathway: by sequence model
Member: Thiazole synthase, gene thiG (BPP3986), UniProt Q7W3P5, EC 2.8.1.10
  [ThiS sulfur-carrier protein]-C-terminal-Gly-aminoethanethioate + 2-iminoacetate + 1-deoxy-D-xylulose 5-phosphate = [ThiS sulfur-carrier protein]-C-terminal Gly-Gly + 2-[(2R,5Z)-2-carboxy-4-methylthiazol-5(2H)-ylidene]ethyl phosphate + 2 H2O + H(+) [RHEA:26297]
  Location: Cytoplasm
  Evidence for the pathway: by sequence model

Sub-pathway: thiamine phosphate from 4-amino-2-methyl-5-diphosphomethylpyrimidine and 4-methyl-5-(2-phosphoethyl)-thiazole
Step 1 of 1: Thiamine-phosphate synthase, gene thiE (BPP3935), UniProt Q7W3U2, EC 2.5.1.3
  2-[(2R,5Z)-2-carboxy-4-methylthiazol-5(2H)-ylidene]ethyl phosphate + 4-amino-2-methyl-5-(diphosphooxymethyl)pyrimidine + 2 H(+) = thiamine phosphate + CO2 + diphosphate [RHEA:47844]
  2-(2-carboxy-4-methylthiazol-5-yl)ethyl phosphate + 4-amino-2-methyl-5-(diphosphooxymethyl)pyrimidine + 2 H(+) = thiamine phosphate + CO2 + diphosphate [RHEA:47848]
  4-methyl-5-(2-phosphooxyethyl)-thiazole + 4-amino-2-methyl-5-(diphosphooxymethyl)pyrimidine + H(+) = thiamine phosphate + diphosphate [RHEA:22328]
  Cofactors: Mg(2+)
  Evidence for the pathway: by sequence model
